Curated chemical-gene interactions, Comparative Toxicogenomics Database
Organism: Homo sapiens

The compound results in increased expression of mRNA:
- ASAH1, ASNS, DEPP1, FNDC4, GDPD3, INHBE, NR0B2, NUPR1, SERPINA3, WIPI1 (PMID 17175557)
- PHYH (PMID 17567588)
- SLC2A3 (PMID 15342952)

The compound results in decreased expression of mRNA:
- ASNS, LSS, NR0B2 (PMID 15342952)
- GDPD3, INHBE (PMID 17175557)

The compound binds to protein:
- ADRB2 (PMID 2169833)

The compound analog binds to protein:
- KCNH2 (PMID 18701618)

The compound results in decreased activity of protein:
- KCNH2 (PMID 16757186)

Interactions in context:
- ABCB1 protein results in increased transport of the compound (PMID 16671962)
- valspodar inhibits the reaction [ABCB1 protein results in increased transport of the compound] (PMID 16671962)
- the compound inhibits the reaction [[CGP 12177 binds to ADRB1 protein] which results in increased abundance of Cyclic AMP] (PMID 15060759)
- [the compound binds to ADRB2 protein] which results in decreased abundance of Cyclic AMP (PMID 17925438)
- KCNH2 gene mutant form results in decreased susceptibility to the compound (PMID 15673388)
- Potassium inhibits the reaction [the compound results in decreased activity of KCNH2 protein] (PMID 16960444)

Effects on cell and tissue processes:
- the compound results in decreased cardiac muscle contraction, in Heart Atria (PMID 1279293)
- the compound results in decreased inward rectifier potassium channel activity, in HEK293 Cells (PMID 30561737)
- the compound results in increased negative regulation of cardiac muscle cell contraction, in Induced Pluripotent Stem Cells, Myocytes, Cardiac (PMID 34592322)
- the compound results in increased negative regulation of inward rectifier potassium channel activity, in HEK293 Cells (PMID 30561737)
- the compound results in increased negative regulation of membrane repolarization during cardiac muscle cell action potential, in Induced Pluripotent Stem Cells, Myocytes, Cardiac (PMID 34592322)
- the compound results in decreased regulation of blood pressure, in Aorta (PMID 1279293)
- the compound results in decreased regulation of blood pressure, in Cardiovascular System (PMID 7075651)
- the compound affects regulation of cytosolic calcium ion concentration, in Myocytes, Cardiac, Stem Cells (PMID 28717111)
- the compound inhibits the reaction [Isoproterenol results in increased regulation of heart rate], in Heart (PMID 2169833)
- the compound results in decreased regulation of heart rate, in Heart (PMID 15029146, 2169833, 4392540)

Compound: Sotalol (MeSH D013015)
